MNXR94672: 10-Formyltetrahydrofolateapicoplast transport

Reaction: (6R)-10-formyltetrahydrofolate (MNXM1102376) [side 1] = (6R)-10-formyltetrahydrofolate (MNXM1102376) [side 2]
Mass and charge balanced. Transport between compartments.
Compounds:
- (6R)-10-formyltetrahydrofolate (MNXM1102376; chebi:195366), C20H21N7O7, charge -2, SMILES NC1=NC2=C(N[C@@H](CN(C=O)C3=CC=C(C(=O)N[C@@H](CCC(=O)[O-])C(=O)[O-])C=C3)CN2)C(=O)N1

The same reaction in each source database:
- BiGG 10FTHFtc (10-Formyltetrahydrofolateapicoplast transport): 10-Formyltetrahydrofolate [chloroplast] = 10-Formyltetrahydrofolate [cytosol]
- BiGG 10FTHFtl (10-Formyltetrahydrofolate lysosomal transport via diffusion): 10-Formyltetrahydrofolate [lysosome] = 10-Formyltetrahydrofolate [cytosol]
- BiGG 10FTHFtm (10-Formyltetrahydrofolate mitochondrial transport via diffusion): 10-Formyltetrahydrofolate [mitochondrion] = 10-Formyltetrahydrofolate [cytosol]
- BiGG 10FTHFtx (10-Formyltetrahydrofolate glyoxysomal transport via diffusion): 10-Formyltetrahydrofolate [peroxisome] = 10-Formyltetrahydrofolate [cytosol]
- BiGG EX_10fthf_e (10-Formyltetrahydrofolate exchange): 10-Formyltetrahydrofolate [model boundary] = 10-Formyltetrahydrofolate [extracellular]
- ModelSEED rxn31828 (10-Formyltetrahydrofolate transport via diffusion; TR_met6_c_m): 10-Formyltetrahydrofolate [inside] = 10-Formyltetrahydrofolate [outside]
- ModelSEED rxn34097 (JM_Cre_729; 10-Formyltetrahydrofolate transport via diffusion): 10-Formyltetrahydrofolate [inside] = 10-Formyltetrahydrofolate [outside]
- ModelSEED rxn34461 (10-Formyltetrahydrofolate glyoxysomal transport via diffusion; 10-Formyltetrahydrofolate transport via diffusion; R_10FTHFtx): 10-Formyltetrahydrofolate [inside] = 10-Formyltetrahydrofolate [outside]
- VMH 10FTHFtl: 10-Formyltetrahydrofolate [cytosol] => 10-Formyltetrahydrofolate [lysosome]
- VMH 10FTHFtm: 10-Formyltetrahydrofolate [cytosol] => 10-Formyltetrahydrofolate [mitochondrion]
